# coagulation factor X
KEGG ortholog K01314
Symbol: F10
EC: 3.4.21.6

[Pathways]
  Complement and coagulation cascades (map04610)

[Diseases]
  Factor X deficiency (H02257)

[Functional classification]
  KEGG Orthology (KO) > Brite Hierarchies > Protein families: metabolism > Peptidases and inhibitors
  KEGG Orthology (KO) > Brite Hierarchies > Protein families: signaling and cellular processes > Glycosaminoglycan binding proteins
  Enzymes > 3. Hydrolases > 3.4  Acting on peptide bonds (peptidases) > 3.4.21  Serine endopeptidases > 3.4.21.6  coagulation factor Xa
  Peptidases and inhibitors > Serine peptidases > Family S1: chymotrypsin family
  Glycosaminoglycan binding proteins > Heparan sulfate / Heparin > Coagulation and fibrinolysis

[Genes in model organisms]
  Homo sapiens (human): F10
  Mus musculus (house mouse): F10
  Rattus norvegicus (rat): F10
  Danio rerio (zebrafish): f10

[References]
  Leytus SP et al. Characterization of a cDNA coding for human factor X. Proc Natl Acad Sci U S A 81:3699-702 (1984) PMID:6587384
  Huang X et al. Basis for the specificity and activation of the serpin protein Z-dependent proteinase inhibitor (ZPI) as an inhibitor of membrane-associated factor Xa. J Biol Chem 285:20399-409 (2010) doi:10.1074/jbc.M110.112748
